Organism: Homo sapiens
Source: CollecTRI2
Regulator class: candidate transcription cofactor
Content: signed links from curated resources and from text mining of abstracts (ExTRI2); counts in brackets are statements of an increase or a decrease

Activated targets (95):
- SLC25A45 (solute carrier family 25 member 45): ExTRI2; PMID 35563567
- PROM1 (prominin 1): ExTRI2; PMID 29374703
- WNT3A (Wnt family member 3A): ExTRI2; PMID 31010374
- SLC25A42 (solute carrier family 25 member 42): ExTRI2; PMID 35563567
- CCR6 (C-C motif chemokine receptor 6): ExTRI2; PMID 32355189
- ACTA2 (actin alpha 2, smooth muscle): ExTRI2; PMID 29321784
- SNCA (synuclein alpha): ExTRI2 (2 up, 0 down); PMID 29187283, 19960212, 15460447, 22389828, 15001552, 18505736, 32502569, 22212614
- IL13 (interleukin 13): ExTRI2; PMID 31200771, 25110399
- CLDN1 (claudin 1): ExTRI2; PMID 37037393
- TIMP1 (TIMP metallopeptidase inhibitor 1): ExTRI2 (2 up, 0 down); PMID 28371893, 29481819
- HSF1 (heat shock transcription factor 1): ExTRI2; PMID 29752334
- CREB1 (cAMP responsive element binding protein 1): ExTRI2; PMID 12743114
- MAPK8 (mitogen-activated protein kinase 8): ExTRI2 (3 up, 0 down); PMID 21840417, 18497756, 23290789
- MMP2 (matrix metallopeptidase 2): ExTRI2 (3 up, 3 down); PMID 34139701, 19324884, 31010374, 24130925, 23201552, 28371893
- HLA-G (major histocompatibility complex, class I, G): ExTRI2; PMID 6166622
- HIF1A (hypoxia inducible factor 1 subunit alpha): ExTRI2 (8 up, 0 down); PMID 23185316, 24477458, 29785022, 21625219, 32708896
- SRC (SRC proto-oncogene, non-receptor tyrosine kinase): ExTRI2; PMID 20080707
- NOS2 (nitric oxide synthase 2): ExTRI2 (2 up, 0 down); PMID 15381106, 36508923, 26133787
- POMC (proopiomelanocortin): ExTRI2; PMID 11111157
- ADGRG1 (adhesion G protein-coupled receptor G1): ExTRI2 (2 up, 0 down); PMID 29809138
- CCL20 (C-C motif chemokine ligand 20): ExTRI2; PMID 32355189
- CRYAB (crystallin alpha B): ExTRI2; PMID 18184610, 1349282, 14752105
- ACAN (aggrecan): ExTRI2; PMID 18202319
- MTOR (mechanistic target of rapamycin kinase): ExTRI2; PMID 31666191
- IL9 (interleukin 9): ExTRI2; PMID 16382148
- S100A11 (S100 calcium binding protein A11): ExTRI2; PMID 18523305
- IL33 (interleukin 33): ExTRI2 (2 up, 0 down); PMID 31200771, 23496815
- TIMD4 (T cell immunoglobulin and mucin domain containing 4): ExTRI2; PMID 36878712
- AGTRAP (angiotensin II receptor associated protein): ExTRI2; PMID 26105271
- VCL (vinculin): ExTRI2; PMID 23466867
- CXCR3 (C-X-C motif chemokine receptor 3): ExTRI2; PMID 31839965
- PLA2G1B (phospholipase A2 group IB): ExTRI2 (3 up, 0 down); PMID 20052409, 8096844, 23913269
- NFE2L2 (NFE2 like bZIP transcription factor 2): ExTRI2; PMID 37900967
- MMP3 (matrix metallopeptidase 3): ExTRI2 (3 up, 0 down); PMID 36508923, 29481819
- MAP1LC3A (microtubule associated protein 1 light chain 3 alpha): ExTRI2 (5 up, 0 down); PMID 30231606
- CTNNB1 (catenin beta 1): ExTRI2 (4 up, 0 down); PMID 35810788, 29374703, 31010374, 22694852
- CCND1 (cyclin D1): ExTRI2; PMID 31010374
- UCP1 (uncoupling protein 1): ExTRI2; PMID 28774822
- CD24 (CD24 molecule): ExTRI2; PMID 32572883
- CD86 (CD86 molecule): ExTRI2 (2 up, 0 down); PMID 34818962, 20371597
- EGFR (epidermal growth factor receptor): ExTRI2 (6 up, 3 down); PMID 22142843, 21214951, 20448147
- RUNX2 (RUNX family transcription factor 2): ExTRI2 (4 up, 0 down); PMID 12606540, 18202319
- APP (amyloid beta precursor protein): ExTRI2 (2 up, 0 down); PMID 26837469, 19960212, 35141929, 9194688, 36978998, 36989728, 21300794
- CFLAR (CASP8 and FADD like apoptosis regulator): ExTRI2; PMID 21525012
- CD274 (CD274 molecule): ExTRI2; PMID 33637086, 33042623
- BCL2 (BCL2 apoptosis regulator): ExTRI2; PMID 26622499, 7935379
- PDGFRB (platelet derived growth factor receptor beta): ExTRI2 (3 up, 1 down); PMID 21769866, 19386600, 25612735
- FN1 (fibronectin 1): ExTRI2 (5 up, 0 down); PMID 33738254, 28128219, 2867902, 16044258, 21368175, 21757696
- IL15 (interleukin 15): ExTRI2; PMID 31839965
- SPP1 (secreted phosphoprotein 1): ExTRI2 (2 up, 1 down); PMID 9880554, 17189522, 26678563, 18202319, 25419572, 19346516
- TRPC1 (transient receptor potential cation channel subfamily C member 1): ExTRI2; PMID 25009701
- MMP13 (matrix metallopeptidase 13): ExTRI2 (8 up, 0 down); PMID 35269849, 34014552, 14530367, 36508923, 34882846, 36763281, 19328881
- C1QB (complement C1q B chain): ExTRI2; PMID 36878712
- ADCY8 (adenylate cyclase 8): ExTRI2; PMID 23200849
- CDH2 (cadherin 2): ExTRI2 (6 up, 0 down); PMID 23290789, 29374703
- TFRC (transferrin receptor): ExTRI2 (4 up, 0 down); PMID 22451718, 23234754, 32135400
- MRC1 (mannose receptor C-type 1): ExTRI2; PMID 34818962
- LRP1 (LDL receptor related protein 1): ExTRI2 (2 up, 0 down); PMID 32572883
- SOX2 (SRY-box transcription factor 2): ExTRI2; PMID 29374703
- SLC25A47 (solute carrier family 25 member 47): ExTRI2; PMID 35563567
- TGFB1 (transforming growth factor beta 1): ExTRI2 (9 up, 1 down); PMID 36870292, 25889736, 26199461, 22139411, 15905580, 27378395, 18558621, 18688035 and 2 more
- XBP1 (X-box binding protein 1): ExTRI2; PMID 30943188
- CD40LG (CD40 ligand): ExTRI2; PMID 23524335
- AKT1 (AKT serine/threonine kinase 1): ExTRI2 (5 up, 1 down); PMID 34139701, 36041715, 33753551, 16170020, 31666191, 18381937, 25612735
- ILK (integrin linked kinase): ExTRI2; PMID 35810788
- RPS6KB1 (ribosomal protein S6 kinase B1): ExTRI2; PMID 31666191
- PGP (phosphoglycolate phosphatase): ExTRI2 (2 up, 0 down); PMID 32572883
- IL1B (interleukin 1 beta): ExTRI2 (2 up, 2 down); PMID 25889736, 30237268
- CRYBB2 (crystallin beta B2): ExTRI2; PMID 14752105
- DLK1 (delta like non-canonical Notch ligand 1): ExTRI2; PMID 26313919
- ITGB1 (integrin subunit beta 1): ExTRI2; PMID 23982754
- YAP1 (Yes1 associated transcriptional regulator): ExTRI2; PMID 37046308
- BGLAP (bone gamma-carboxyglutamate protein): ExTRI2; PMID 27115725
- IL33R (interleukin 33 receptor): ExTRI2; PMID 31200771
- CCL2 (C-C motif chemokine ligand 2): ExTRI2; PMID 37246171
- MMP1 (matrix metallopeptidase 1): ExTRI2 (5 up, 0 down); PMID 34882846
- ALPP (alkaline phosphatase, placental): ExTRI2; PMID 27115725
- PLA2G10 (phospholipase A2 group X): ExTRI2; PMID 20052409, 22157157, 23323271
- CD14 (CD14 molecule): ExTRI2; PMID 27378395
- ABCA1 (ATP binding cassette subfamily A member 1): ExTRI2 (2 up, 0 down); PMID 16410462
- TBX1 (T-box transcription factor 1): ExTRI2; PMID 28774822
- RHOA (ras homolog family member A): ExTRI2; PMID 15836616
- MMP9 (matrix metallopeptidase 9): ExTRI2 (7 up, 5 down); PMID 18809380, 34139701, 21525012, 31010374, 24130925, 23201552, 21943122
- IL2RG (interleukin 2 receptor subunit gamma): ExTRI2 (3 up, 0 down); PMID 16382148
- ITGB3 (integrin subunit beta 3): ExTRI2; PMID 21046178
- ABCC1 (ATP binding cassette subfamily C member 1 (ABCC1 blood group)): ExTRI2 (2 up, 0 down); PMID 32572883
- IL6 (interleukin 6): ExTRI2 (6 up, 1 down); PMID 35729402, 32355189, 21967801, 21420434, 21746810
- POU1F1 (POU class 1 homeobox 1): ExTRI2; PMID 18202319
- CEBPB (CCAAT enhancer binding protein beta): ExTRI2; PMID 28754668
- CXCL10 (C-X-C motif chemokine ligand 10): ExTRI2; PMID 31839965
- CXCL8 (C-X-C motif chemokine ligand 8): ExTRI2 (2 up, 0 down); PMID 24950844
- AGTR1 (angiotensin II receptor type 1): ExTRI2; PMID 26105271
- VIM (vimentin): ExTRI2 (2 up, 0 down); PMID 26622499, 29374703, 14752105
- PTGS2 (prostaglandin-endoperoxide synthase 2): ExTRI2 (2 up, 0 down); PMID 24398147, 36508923, 21094133
- INS (insulin): ExTRI2 (2 up, 0 down); PMID 22382775, 22394545

Repressed targets (46):
- ACO2 (aconitase 2): ExTRI2 (0 up, 3 down); PMID 24643363
- ADCYAP1 (adenylate cyclase activating polypeptide 1): ExTRI2; PMID 24045949
- ADCYAP1R1 (ADCYAP receptor type I): ExTRI2 (0 up, 3 down); PMID 24045949
- AICDA (activation induced cytidine deaminase): ExTRI2; PMID 22658978
- AR (androgen receptor): ExTRI2 (0 up, 2 down); PMID 24656569, 37160910
- BAX (BCL2 associated X, apoptosis regulator): ExTRI2 (1 up, 2 down); PMID 20676023, 15970210, 18851895
- BECN1 (beclin 1): ExTRI2; PMID 30874543
- CASP3 (caspase 3): ExTRI2 (1 up, 4 down); PMID 23053022, 19838207, 21479826, 12458211, 16382148
- CD44 (CD44 molecule (IN blood group)): ExTRI2 (1 up, 1 down); PMID 32572883, 23877317
- CDH1 (cadherin 1): ExTRI2; PMID 26622499, 29374703
- CDH5 (cadherin 5): ExTRI2 (0 up, 2 down); PMID 27207524
- CEBPA (CCAAT enhancer binding protein alpha): ExTRI2 (0 up, 2 down); PMID 26313919
- CFTR (CF transmembrane conductance regulator): ExTRI2 (0 up, 2 down); PMID 28982193, 29752334
- CTSD (cathepsin D): ExTRI2 (0 up, 4 down); PMID 23053022, 37681871, 21960143
- DIO3 (iodothyronine deiodinase 3): ExTRI2; PMID 35563567
- DNAH8 (dynein axonemal heavy chain 8): ExTRI2; PMID 8940119
- ERN1 (endoplasmic reticulum to nucleus signaling 1): ExTRI2; PMID 30943188
- FOS (Fos proto-oncogene, AP-1 transcription factor subunit): ExTRI2; PMID 28878266
- GAPDH (glyceraldehyde-3-phosphate dehydrogenase): ExTRI2; PMID 11742130, 9356496, 22382775
- ID1 (inhibitor of DNA binding 1): ExTRI2 (2 up, 1 down); PMID 23877317, 36041715
- IFNB1 (interferon beta 1): ExTRI2; PMID 33941660
- IFNG (interferon gamma): ExTRI2; PMID 17678925
- JUN (Jun proto-oncogene, AP-1 transcription factor subunit): ExTRI2; PMID 29969654
- LACRT (lacritin): ExTRI2; PMID 23769845
- LMNA (lamin A/C): ExTRI2; PMID 23641075
- MAP3K12 (mitogen-activated protein kinase kinase kinase 12): ExTRI2; PMID 10922377
- MET (MET proto-oncogene, receptor tyrosine kinase): ExTRI2 (1 up, 3 down); PMID 19208340, 21525755, 22320917
- MGP (matrix Gla protein): ExTRI2; PMID 18202319
- NFATC1 (nuclear factor of activated T cells 1): ExTRI2; PMID 28878266
- NFKBIA (NFKB inhibitor alpha): ExTRI2; PMID 17108131
- NPM1 (nucleophosmin 1): ExTRI2 (1 up, 2 down); PMID 18851895
- NTRK2 (neurotrophic receptor tyrosine kinase 2): ExTRI2 (0 up, 2 down); PMID 27620841
- PINK1 (PTEN induced kinase 1): ExTRI2; PMID 25060553
- PMAIP1 (phorbol-12-myristate-13-acetate-induced protein 1): ExTRI2; PMID 20451610
- PPARA (peroxisome proliferator activated receptor alpha): ExTRI2; PMID 20805313
- PPARG (peroxisome proliferator activated receptor gamma): ExTRI2 (0 up, 4 down); PMID 18490773, 26313919, 19951908
- PPP2R1A (protein phosphatase 2 scaffold subunit Aalpha): ExTRI2; PMID 23290789
- PRDM1 (PR/SET domain 1): ExTRI2 (0 up, 2 down); PMID 22658978, 28878266
- PTHLH (parathyroid hormone like hormone): ExTRI2; PMID 7208683
- TLR4 (toll like receptor 4): ExTRI2 (1 up, 1 down); PMID 31200771, 20371597
- TNF (tumor necrosis factor): ExTRI2 (2 up, 3 down); PMID 25889736, 26133787, 21420434, 30237268
- TNFRSF10B (TNF receptor superfamily member 10b): ExTRI2; PMID 20450916
- TNFRSF11B (TNF receptor superfamily member 11b): ExTRI2 (1 up, 1 down); PMID 24265865, 18202319
- TP53 (tumor protein p53): ExTRI2 (4 up, 3 down); PMID 37190106, 8089854, 9624897, 30231606, 34103685, 23704086
- TRPV5 (transient receptor potential cation channel subfamily V member 5): ExTRI2 (0 up, 2 down); PMID 21952826
- UTRN (utrophin): ExTRI2; PMID 25060553

Targets with no sign in the literature, given a positive sign by the database's default rules (58):
- ADIPOQ (adiponectin, C1Q and collagen domain containing): ExTRI2; PMID 28774822
- APOE (apolipoprotein E): ExTRI2; PMID 26088696
- B2M (beta-2-microglobulin): ExTRI2; PMID 6166622
- CALR (calreticulin): ExTRI2; PMID 22382775
- CD79A (CD79a molecule): ExTRI2; PMID 12425559, 34441348
- CMPK2 (cytidine/uridine monophosphate kinase 2): ExTRI2; PMID 19619546
- COL18A1 (collagen type XVIII alpha 1 chain): ExTRI2; PMID 20156196
- COL7A1 (collagen type VII alpha 1 chain): ExTRI2; PMID 8787681
- CRYGS (crystallin gamma S): ExTRI2; PMID 18184610
- CSN2 (casein beta): ExTRI2; PMID 32335065
- DNAJA1 (DnaJ heat shock protein family (Hsp40) member A1): ExTRI2; PMID 27551108
- EFNA1 (ephrin A1): ExTRI2; PMID 17707797
- ELN (elastin): ExTRI2; PMID 32898582, 17139263
- FBN1 (fibrillin 1): ExTRI2; PMID 18420267
- FGB (fibrinogen beta chain): ExTRI2; PMID 1983461
- GAD2 (glutamate decarboxylase 2): ExTRI2; PMID 33103101
- GCG (glucagon): ExTRI2; PMID 22382775
- GLO1 (glyoxalase I): ExTRI2; PMID 24494193
- GPR34 (G protein-coupled receptor 34): ExTRI2; PMID 24191290
- GRPR (gastrin releasing peptide receptor): ExTRI2; PMID 18184610
- HMGB1 (high mobility group box 1): ExTRI2; PMID 29618516
- HSPA4 (heat shock protein family A (Hsp70) member 4): ExTRI2; PMID 29752334
- HSPB6 (heat shock protein family B (small) member 6): ExTRI2; PMID 16385579
- HTT (huntingtin): ExTRI2; PMID 29187283, 19960212, 22212614, 29843246
- IGFBP1 (insulin like growth factor binding protein 1): ExTRI2; PMID 11121406
- KCNG3 (potassium voltage-gated channel modifier subfamily G member 3): ExTRI2; PMID 36612174
- KLHL2 (kelch like family member 2): ExTRI2; PMID 17313100
- LPA (lipoprotein(a)): ExTRI2; PMID 1680857
- MAPT (microtubule associated protein tau): ExTRI2; PMID 29187283, 19960212, 10537045
- MLC1 (modulator of VRAC current 1): ExTRI2; PMID 28600290
- MUC1 (mucin 1, cell surface associated): ExTRI2; PMID 37160910
- MUC2 (mucin 2, oligomeric mucus/gel-forming): ExTRI2; PMID 27129250
- P4HB (prolyl 4-hydroxylase subunit beta): ExTRI2; PMID 19404536
- PAH (phenylalanine hydroxylase): ExTRI2; PMID 31638822
- PHB1 (prohibitin 1): ExTRI2; PMID 17064362
- PI3 (peptidase inhibitor 3): ExTRI2; PMID 17139263
- PLCD1 (phospholipase C delta 1): ExTRI2; PMID 11087745
- PPL (periplakin): ExTRI2; PMID 12923681
- PRKCD (protein kinase C delta): ExTRI2; PMID 23454274
- PTEN (phosphatase and tensin homolog): ExTRI2; PMID 18381937
- PTPRN (protein tyrosine phosphatase receptor type N): ExTRI2; PMID 33103101
- RB1 (RB transcriptional corepressor 1): ExTRI2; PMID 17478427, 9315663
- RETN (resistin): ExTRI2; PMID 28774822
- RHOB (ras homolog family member B): ExTRI2; PMID 22223195
- SDC2 (syndecan 2): ExTRI2; PMID 35740263
- SERPINB2 (serpin family B member 2): ExTRI2; PMID 8099547
- SERPINF2 (serpin family F member 2): ExTRI2; PMID 10963790
- SLTM (SAFB like transcription modulator): ExTRI2; PMID 37874534
- SPARC (secreted protein acidic and cysteine rich): ExTRI2; PMID 7559501
- STAT1 (signal transducer and activator of transcription 1): ExTRI2; PMID 36353796
- STATH (statherin): ExTRI2; PMID 17313100
- TMSB4X (thymosin beta 4 X-linked): ExTRI2; PMID 23050824, 24732115
- TRPA1 (transient receptor potential cation channel subfamily A member 1): ExTRI2; PMID 34099759
- TRPV1 (transient receptor potential cation channel subfamily V member 1): ExTRI2; PMID 34099759
- TUBA1B (tubulin alpha 1b): ExTRI2; PMID 24643364
- VEGFA (vascular endothelial growth factor A): ExTRI2; PMID 28205552
- VIP (vasoactive intestinal peptide): ExTRI2; PMID 10408336
- YBX1 (Y-box binding protein 1): ExTRI2; PMID 23804301

Regulator: TGM2 (transglutaminase 2)
